3,4-dihydrocoumarin
Homo sapiens, Comparative Toxicogenomics Database, MeSH C026308

Interactions in context:
- PON1 SNP affects the metabolism of 3,4-dihydrocoumarin (PMID 25027835)
